MNXR171256: reaction in the MetaNetX namespace

Reaction: [protein]-disulfide + H2O2 = [protein]-dithiol + O2
Not balanced or not checked.
Compounds:
- [protein]-disulfide (MNXM1090169; rheaG:10593)
- H2O2 (MNXM732620; chebi:16240), H2O2, charge 0, SMILES [H]OO[H]
- [protein]-dithiol (MNXM1090170; rheaG:10594)
- O2 (MNXM735438; chebi:15379), O2, charge 0, SMILES O=O

The same reaction in each source database:
- Rhea 59116: [protein]-dithiol + O2 = [protein]-disulfide + H2O2
